MNXR95850: Amine oxidase

Reaction: imidazole-4-acetaldehyde + NH4(+) + H2O2 = histamine + O2 + H2O
Mass and charge balanced.
Compounds:
- imidazole-4-acetaldehyde (MNXM1745; chebi:27398), C5H6N2O, charge 0, SMILES O=CCC1=CNC=N1
- NH4(+) (MNXM729302; chebi:28938), H4N, charge 1, SMILES [H][N+]([H])([H])[H]
- H2O2 (MNXM732620; chebi:16240), H2O2, charge 0, SMILES [H]OO[H]
- histamine (MNXM635; chebi:58432), C5H10N3, charge 1, SMILES [NH3+]CCC1=CNC=N1
- O2 (MNXM735438; chebi:15379), O2, charge 0, SMILES O=O
- H2O (WATER; mnx:WATER), H2O, charge 0, SMILES [H]O[H]
EC numbers: 1.4.3.22 (diamine oxidase); 1.4.3.6 (Transferred entry: 1.4.3.21 and 1.4.3.22)

The same reaction in each source database:
- BiGG AO (Amine oxidase): H+ + Hydrogen peroxide + Ammonium + Imidazole-4-acetaldehyde = H2O H2O + O2 O2 + Histamine extracellular
- BiGG HISTASE: Hydrogen peroxide + Ammonium + Imidazole-4-acetaldehyde = H2O H2O + O2 O2 + Histamine extracellular
- KEGG R02150 (1H-imidazole-4-ethanamine:oxygen oxidoreductase (deaminating) (copper-containing)): Histamine + Oxygen + H2O <=> Imidazole-4-acetaldehyde + Ammonia + Hydrogen peroxide
- MetaCyc RXN-9600: histamine + H2O + dioxygen => imidazole acetaldehyde + ammonium + hydrogen peroxide
- Rhea 25625: histamine + O2 + H2O = imidazole-4-acetaldehyde + H2O2 + NH4(+)
- SABIO-RK 2130: H2O + O2 + Histamine = NH3 + H2O2 + Imidazole-4-acetaldehyde
- ModelSEED rxn01550 (1H-Imidazole-4-ethanamine:oxygen oxidoreductase (deaminating) (copper-containing); (copper-containing); 1H-Imidazole-4-ethanamine:oxygen oxidoreductase (deaminating); CAO (ambiguous); Cu-containing amine oxidase (ambiguous); R02150; R_1H_Imidazole_4_ethanamine_oxygen_oxidoreductase_deaminating___copper_containing_; SSAO (incorrect); amine oxidase; amine oxidase (ambiguous); amine oxidase (copper-containing) (ambiguous); copper amine oxidase (ambiguous); diamine oxidase; diamine oxidase (ambiguous); diamino oxhydrase (ambiguous); histaminase; histamine deaminase (incorrect); histamine:oxygen oxidoreductase (deaminating); semicarbazide-sensitive amine oxidase (incorrect)): H2O + O2 + Histamine = NH3 + H2O2 + Imidazole acetaldehyde
- ModelSEED rxn31428 (R_1H_Imidazole_4_ethanamine_oxygen_oxidoreductase__deaminating___copper_containing_; (copper-containing); 1H-Imidazole-4-ethanamine:oxygen oxidoreductase (deaminating); 1H-Imidazole-4-ethanamine:oxygen oxidoreductase (deaminating) (copper-containing); CAO (ambiguous); Cu-containing amine oxidase (ambiguous); R_1H_Imidazole_4_ethanamine_oxygen_oxidoreductase_deaminating___copper_containing_; R_R02150_p; SSAO (incorrect); amine oxidase; amine oxidase (ambiguous); amine oxidase (copper-containing) (ambiguous); copper amine oxidase (ambiguous); diamine oxidase; diamine oxidase (ambiguous); diamino oxhydrase (ambiguous); histaminase; histamine deaminase (incorrect); histamine:oxygen oxidoreductase (deaminating); semicarbazide-sensitive amine oxidase (incorrect)): H2O + O2 + Histamine = NH3 + H2O2 + Imidazole acetaldehyde
- ModelSEED rxn33622 (1H-Imidazole-4-ethanamine:oxygen oxidoreductase (deaminating); (copper-containing); 1H-Imidazole-4-ethanamine:oxygen oxidoreductase (deaminating) (copper-containing); CAO (ambiguous); Cu-containing amine oxidase (ambiguous); R_1H_Imidazole_4_ethanamine_oxygen_oxidoreductase_deaminating___copper_containing_; SSAO (incorrect); amine oxidase; amine oxidase (ambiguous); amine oxidase (copper-containing) (ambiguous); copper amine oxidase (ambiguous); diamine oxidase; diamine oxidase (ambiguous); diamino oxhydrase (ambiguous); histaminase; histamine deaminase (incorrect); histamine:oxygen oxidoreductase (deaminating); rxn699_m; semicarbazide-sensitive amine oxidase (incorrect)): H2O + O2 + Histamine = NH3 + H2O2 + Imidazole acetaldehyde
- ModelSEED rxn35251 (amine oxidase; (copper-containing); 1H-Imidazole-4-ethanamine:oxygen oxidoreductase (deaminating); 1H-Imidazole-4-ethanamine:oxygen oxidoreductase (deaminating) (copper-containing); CAO (ambiguous); Cu-containing amine oxidase (ambiguous); R_1H_Imidazole_4_ethanamine_oxygen_oxidoreductase_deaminating___copper_containing_; R_AO; SSAO (incorrect); amine oxidase (ambiguous); amine oxidase (copper-containing) (ambiguous); copper amine oxidase (ambiguous); diamine oxidase; diamine oxidase (ambiguous); diamino oxhydrase (ambiguous); histaminase; histamine deaminase (incorrect); histamine:oxygen oxidoreductase (deaminating); semicarbazide-sensitive amine oxidase (incorrect)): H2O + O2 + Histamine = NH3 + H2O2 + Imidazole acetaldehyde
- VMH HISTASE: Water + O2 + Histamine => Hydrogen peroxide + Ammonium + imidazole-4-acetaldehyde
